# INSR-SNX1A complex

Organism: Homo sapiens
Source: CORUM
Cell line: human SNX expressed in COS7 cells
Purification: coimmunoprecipitation; western blot
Reference: PMID 9819414

After incubation of cell extracts with an insulin receptor beta-subunit antibody followed by Western blotting of the precipitates with antibody to the epitope tag, it was found that SNX1, SNX1A, and SNX2 and small amounts of SNX4 coimmunoprecipitated with the insulin receptor. SNX1A = splice variant/isoform of SNX1; The insulin receptor is post-translationally cleaved into an alpha and beta subunit, the beta subunit is part of this complex.

Subunits (2):
- INSR (insulin receptor): Insulin receptor
- SNX1 (sorting nexin 1): Sorting nexin-1

Functions: insulin receptor binding
